Organism: Coprothermobacter proteolyticus (strain ATCC 35245 / DSM 5265 / OCM 4 / BT)

Member: Bifunctional protein FolD, gene folD (COPRO5265_1066), UniProt B5Y9D1, EC 1.5.1.5, 3.5.4.9
  (6R)-5,10-methylene-5,6,7,8-tetrahydrofolate + NADP(+) = (6R)-5,10-methenyltetrahydrofolate + NADPH [RHEA:22812]
  (6R)-5,10-methenyltetrahydrofolate + H2O = (6R)-10-formyltetrahydrofolate + H(+) [RHEA:23700]
  Evidence for the pathway: by sequence model
Member: Serine hydroxymethyltransferase, gene glyA (COPRO5265_0715), UniProt B5Y8G6, EC 2.1.2.1
  (6R)-5,10-methylene-5,6,7,8-tetrahydrofolate + glycine + H2O = (6S)-5,6,7,8-tetrahydrofolate + L-serine [RHEA:15481]
  Cofactors: pyridoxal 5'-phosphate
  Location: Cytoplasm
  Function: Catalyzes the reversible interconversion of serine and glycine with tetrahydrofolate (THF) serving as the one-carbon carrier. This reaction serves as the major source of one-carbon groups required for the biosynthesis of purines, thymidylate, methionine, and other important biomolecules. Also exhibits THF-independent aldolase activity toward beta-hydroxyamino acids, producing glycine and aldehydes, via a retro-aldol mechanism.
  Evidence for the pathway: by sequence model

Pathway: tetrahydrofolate interconversion (one-carbon metabolism) in Coprothermobacter proteolyticus (strain ATCC 35245 / DSM 5265 / OCM 4 / BT).
